Caption: A. In the early stage of HIV-infection, the binding of HIV-1 or HIV-1 proteins with macrophage cell surface receptors induces intracellular signaling cascades such as Akt-1, ERKs, and NF-κB pathways. Activated Akt-1 and ERKs may inhibit FOXO function by phosphorylation. Subsequently, phosphorylated FOXO translocates to the cytoplasm and facilitates ubiquitination and degradation. As a consequence, inhibitory effect of FOXO to NF-κB was removed, which leads to enhanced NF-κB activation that promote viral replication, cell survival, inflammation and cytokine/chemokines production.B. In the late stage of HIV-infection, it has been suggested that productive HIV-1 infection compromises PI3k/Akt-1 pathway, which lead to the activation of FOXO and translocation of FOXO in the nucleus. Activated FOXO triggers apoptosis pathways through increased expression of apoptotic proteins such as Puma. Activated FOXO can also inhibit NF-κB, preventing its pro-survival function. Dashed line indicates signal attenuation.
Paper: New insights for FOXO and cell-fate decision in HIV-infection. Min Cui, et al. Adv Exp Med Biol. ;665:143-159. PMC3407547, Fig. 1
Pathway figure: New insights for FOXO and cell-fate decision in HIV-infection
